Pak1ip1, PAK1 interacting protein 1 (Mus musculus)
==================================================

Lipid-related gene in the LIPID MAPS Proteome Database (LMP006424). Gene ID 68083. UniProt Q9DCE5.

Synonyms: 5830431I15Rik; 5930415H02Rik; AA419825; AI314040; AW556169; Gdpd1; PIP1
Alternate names: p21-activated protein kinase-interacting protein 1; PAK1-interacting protein 1; putative PAK inhibitor Skb15; glycerophosphodiester phosphodiesterase domain containing 1
Map Location: 13 A3.3 13
Function: Negatively regulates the PAK1 kinase. PAK1 is a member of the PAK kinase family, which have been shown to play a positive role in the regulation of signaling pathways involving MAPK8 and RELA. PAK1 exists as an inactive homodimer, which is activated by binding of small GTPases such as CDC42 to an N-terminal regulatory domain. PAK1IP1 also binds to the N-terminus of PAK1, and inhibits the specific activation of PAK1 by CDC42 (By similarity). {ECO:0000250}.
Similarity: Contains 5 WD repeats. {ECO:0000255 PROSITE- ProRule:PRU00221}.
Subcellular Location: Nucleus, nucleolus {ECO:0000250}.
Subunit: Interacts with PAK1. {ECO:0000250}.
GO process: cell proliferation (IPI); negative regulation of signal transduction (IEA); palate development (IMP)
GO component: nucleolus (IDA); plasma membrane (IEA)
Domains: G-protein beta WD-40 repeat; WD40_repeat; WD40 repeat, conserved site; WD40-repeat-containing domain; WD40/YVTN repeat-like-containing domain